Phosphatidate cytidylyltransferase (gene CDSA, UniProt Q4L5W3, HMDBP12716); also called CDP-DAG synthase, CDP-DG synthase, CDP-diacylglycerol synthase, CDP-diglyceride pyrophosphorylase, CDP-diglyceride synthase, CTP:phosphatidate cytidylyltransferase, CDS

Organism: Staphylococcus haemolyticus JCSC1435
EC: 2.7.7.41

Associated metabolites
CDP-1

Pathways
Biosynthesis of secondary metabolites (map01110); CDP-diacylglycerol biosynthesis; Glycerophospholipid metabolism (map00564)

Gene Ontology
Biological process: CDP-diacylglycerol biosynthetic process
Cellular component: plasma membrane; integral to membrane
Molecular function: phosphatidate cytidylyltransferase activity

References
PMID 16237012